MIBiG BGC0000442: terrequinone A

Organism: Aspergillus nidulans FGSC A4 (NCBI taxon 227321)
Biosynthetic class: NRPS, Type I
Locus: BN001305.1, positions 732113-741871. Evidence linking the locus to the compound: Knock-out studies; Heterologous expression; Gene expression correlated with compound production
Annotation: completeness complete, quality questionable.

Compounds
- terrequinone A: C32H30N2O3, 490.2256 Da; SMILES CC(C)=CCC1=C(C2=CNC3=C2C=CC=C3)C(=O)C(O)=C(C2=C(NC3=C2C=CC=C3)C(C)(C)C=C)C1=O; bioactivity: cytotoxic; structure evidence: NMR; Mass spectrometry; database ids npatlas:NPA05272

Assembly line
Module 1 on ANIA_08513 (NRPS type1): adenylation selecting indole-3-pyruvic acid [Activity assay]

Genes, in cluster order
- ANIA_08513 (CBF80711.1): TdiA [Source:UniProtKB/TrEMBL;Acc:A7XRY0]. predicted role: biosynthetic; domain order AMP-binding - PP-binding - Thioesterase
- ANIA_08514 (CBF80712.1): Putative uncharacterized proteinTdiB; [Source:UniProtKB/TrEMBL;Acc:Q5AT66]. predicted role: biosynthetic; domains dmat
- ANIA_08518 (CBF80714.1): Putative uncharacterized proteinTdiC; [Source:UniProtKB/TrEMBL;Acc:Q5AT62]
- ANIA_08516 (CBF80716.1): L-tryptophan:phenylpyruvate aminotransferase (Eurofung). predicted role: biosynthetic, additional; domain order Aminotran_1_2
- ANIA_08520 (CBF80718.1): conserved hypothetical protein

References: PMID 16426969, PMID 17584611, PMID 17291795, PMID 18029206, PMID 17704773